MNXR102932: Phospholipid: diacylglycerol acyltransferase (18:1(11Z))

Reaction: 1-octadec-9-enoyl-sn-glycerol 3-phosphate (MNXM145555) + TG(18:1(11Z)/18:1(11Z)/18:1(11Z)) (MNXM146241) = 1,2-Diacyl-sn-glycerol (1,2-di-(11Z)-octadecenoyl, 18:1(11Z)/18:1(11Z)) (MNXM145577) + 1-(9Z)-octadecenoyl,2-(11Z)-octadecenoyl-sn-glycerol 3-phosphate (MNXM145697)
Not balanced or not checked.

The same reaction in each source database:
- BiGG PLDAGAT18111Z18111Z18111Z3 (Phospholipid: diacylglycerol acyltransferase (18:1(11Z))): 1-octadec-9-enoyl-sn-glycerol 3-phosphate + Triacylglycerol (18:1(11Z)/18:1(11Z)/18:1(11Z)) = 1,2-Diacyl-sn-glycerol (1,2-di-(11Z)-octadecenoyl, 18:1(11Z)/18:1(11Z)) + 1-(9Z)-octadecenoyl,2-(11Z)-octadecenoyl-sn-glycerol 3-phosphate
- ModelSEED rxn35052 (phospholipid: diacylglycerol acyltransferase (18:1(11Z)); R_PLDAGAT18111Z18111Z18111Z3): 1,2-Diacyl-sn-glycerol (1,2-di-(11Z)-octadecenoyl, 18:1(11Z)/18:1(11Z)) + 1-(9Z)-octadecenoyl,2-(11Z)-octadecenoyl-sn-glycerol 3-phosphate = 1-octadec-9-enoyl-sn-glycerol 3-phosphate + Triacylglycerol (18:1(11Z)/18:1(11Z)/18:1(11Z))
